# TWIST1
Organism: Homo sapiens
Identifier: Q15672
Protein name: Twist-related protein 1

Regulation collected from pathway and interaction resources:
1. ARNT (Aryl hydrocarbon receptor nuclear translocator) activates TWIST1 [ACSN, Wang; PMID 10403805, 11566883, 12080085, 12829734, 13130303, 15451019, 16831886, 16887934, 1823643, 18297062, 18832382, 19412634, 21317430, 21883379, 22006115, 22945800, 7539918, 8943284, 9159130, 9278421, 9746763]
2. STAT3 (Signal transducer and activator of transcription 3) activates TWIST1 [ACSN, BioGRID, Lit-BM-17, Wang; PMID 16831886, 18297062, 18832382, 19412634, 21317430, 21883379, 22006115, 22945800, 23623921, 25814554]
3. MAPK1 (Mitogen-activated protein kinase 1) activates TWIST1 [ACSN, PhosphoSite, SIGNOR, iPTMnet; PMID 18775330, 21502402, 8226933, 8388392, 9604935, 26959880, 26975371, 31540485, 34881782]
4. AKT1 (RAC-alpha serine/threonine-protein kinase) activates TWIST1 [PhosphoSite, REACH, SIGNOR, Sparser, iPTMnet; PMID 20400976, 26759241, 32179550, 25847239, 27623213, 28099910, 29314610, 33808323]
5. MAPK3 (Mitogen-activated protein kinase 3) activates TWIST1 [ACSN, PhosphoSite, SIGNOR, iPTMnet; PMID 18775330, 21502402, 8226933, 8388392, 9604935]
6. AKT2 (RAC-beta serine/threonine-protein kinase) activates TWIST1 [REACH, SIGNOR, Sparser; PMID 26759241, 28099910, 31752925, 33808323]
7. PRKCA (Protein kinase C alpha type) activates TWIST1 [PhosphoSite, REACH, SIGNOR, Sparser; PMID 30733340, 33626096, 33808323]
8. MAPK9 (Mitogen-activated protein kinase 9) acts on TWIST1 [ACSN, Sparser; PMID 21502402, 28397828]
9. CSNK2A1 (Casein kinase II subunit alpha) activates TWIST1 [PhosphoSite, SIGNOR, iPTMnet; PMID 21559372]
10. CTDSP1 (Carboxy-terminal domain RNA polymerase II polypeptide A small phosphatase 1) inhibits TWIST1 [SIGNOR; PMID 26975371]
11. FBXO45 (F-box/SPRY domain-containing protein 1) inhibits TWIST1 [SIGNOR; PMID 25460509]
12. IKBKB (Inhibitor of nuclear factor kappa-B kinase subunit beta) inhibits TWIST1 [REACH, SIGNOR, Sparser; PMID 23375009]
13. LIMK2 (LIM domain kinase 2) activates TWIST1 [SIGNOR; PMID 30716360]
14. MAPK11 (Mitogen-activated protein kinase 11) activates TWIST1 [ACSN, SIGNOR, iPTMnet; PMID 21502402]
15. MAPK14 (Mitogen-activated protein kinase 14) activates TWIST1 [ACSN, PhosphoSite, SIGNOR, iPTMnet; PMID 21502402]
16. MAPK8 (Mitogen-activated protein kinase 8) activates TWIST1 [ACSN, PhosphoSite, SIGNOR, iPTMnet; PMID 21502402]
17. MYCBP2+SKP1 complex inhibits TWIST1 [SIGNOR; PMID 25460509]
18. ZRANB1 (Ubiquitin thioesterase ZRANB1) inhibits TWIST1 [SIGNOR; PMID 29748601]
19. Signalling regulators without a cited paper, each activates TWIST1: EPAS1, PRKCD [Wang]
20. STAT3 (Signal transducer and activator of transcription 3) induces transcription of TWIST1 [ExTRI, NTNU.Curated, TRRUST, DoRothEA confidence A; PMID 17909010, 23161342, 23492367, 23623921, 24491388]
21. HIF1A (Hypoxia-inducible factor 1-alpha) induces transcription of TWIST1 [ExTRI, NTNU.Curated, TFe, TRRUST, DoRothEA confidence A; PMID 18297062, 18635960, 21931630, 23623921]
22. PROX1 (Prospero homeobox protein 1) represses transcription of TWIST1 [ExTRI, NTNU.Curated, TRRUST, DoRothEA confidence D; PMID 22982861, 23291986]
23. ATF3 (Cyclic AMP-dependent transcription factor ATF-3) induces transcription of TWIST1 [GEREDB, NTNU.Curated; PMID 17952119]
24. CTNNB1 (Catenin beta-1) induces transcription of TWIST1 [TFactS; PMID 12702582]
25. DLX4 (Homeobox protein DLX-4) induces transcription of TWIST1 [ExTRI, NTNU.Curated; PMID 23091415]
26. ETV4 (ETS translocation variant 4) induces transcription of TWIST1 [ExTRI, NTNU.Curated; PMID 19383905]
27. EZH2 (Histone-lysine N-methyltransferase EZH2) represses transcription of TWIST1 [SIGNOR, TRRUST; PMID 23836662]
28. FOXO1 (Forkhead box protein O1) induces transcription of TWIST1 [ExTRI, NTNU.Curated; PMID 24865426]
29. FOXO3 (Forkhead box protein O3) represses transcription of TWIST1 [NTNU.Curated; PMID 21138866]
30. FOXQ1 (Forkhead box protein Q1) induces transcription of TWIST1 [TRRUST, DoRothEA confidence D; PMID 23723077]
31. HDAC2 (Histone deacetylase 2) represses transcription of TWIST1 [TRRUST; PMID 23836662]
32. HMGA1 (High mobility group protein HMG-I/HMG-Y) induces transcription of TWIST1 [ExTRI, NTNU.Curated, TRRUST, DoRothEA confidence D; PMID 22276142]
33. HMGA2 (High mobility group protein HMGI-C) induces transcription of TWIST1 [ExTRI, NTNU.Curated; PMID 22241470]
34. KLF17 (Krueppel-like factor 17) represses transcription of TWIST1 [ExTRI, NTNU.Curated; PMID 24220291]
35. NCOA1 (Nuclear receptor coactivator 1) induces transcription of TWIST1 [ExTRI, NTNU.Curated; PMID 19383905]
36. NKX3-1 (Homeobox protein Nkx-3.1) represses transcription of TWIST1 [ExTRI, NTNU.Curated; PMID 23368843]
37. PER2 (Period circadian protein homolog 2) represses transcription of TWIST1 [SIGNOR, TRRUST; PMID 23836662]
38. POU2F1 (POU domain, class 2, transcription factor 1) activates (majority of sources) or inhibits TWIST1 [SIGNOR, TRRUST, DoRothEA confidence D; PMID 23836662]
39. RELA (Transcription factor p65) induces transcription of TWIST1 [ExTRI, NTNU.Curated, TRRUST, DoRothEA confidence D; PMID 22253230]
40. RUNX2 (Runt-related transcription factor 2) induces transcription of TWIST1 [SIGNOR, TRRUST, DoRothEA confidence D; PMID 22641097]
41. SNAI1 (Zinc finger protein SNAI1) represses transcription of TWIST1 [ExTRI, NTNU.Curated; PMID 22006115]
42. SOX2 (Transcription factor SOX-2) represses transcription of TWIST1 [Pavlidis2021; PMID 23815808]
43. SOX5 (Transcription factor SOX-5) induces transcription of TWIST1 [ExTRI, NTNU.Curated; PMID 24607904]
44. SOX9 (Transcription factor SOX-9) induces transcription of TWIST1 [Pavlidis2021; PMID 26525672]
45. SP1 (Transcription factor Sp1) induces transcription of TWIST1 [ExTRI, NTNU.Curated; PMID 17157810]
46. SUZ12 (Polycomb protein SUZ12) represses transcription of TWIST1 [TRRUST; PMID 23836662]
47. hsa-miR-300 targets the mRNA of TWIST1 [miRTarBase; PMID 23105110, 24885626, 27602960]
48. hsa-miR-15a-3p targets the mRNA of TWIST1 [miRTarBase; PMID 28123352, 31842825]
49. hsa-miR-33a-5p targets the mRNA of TWIST1 [miRTarBase, ncRDeathDB; PMID 24468065, 26330060]
50. hsa-miR-543 targets the mRNA of TWIST1 [miRTarBase; PMID 23105110, 24699721]
51. hsa-miR-106b targets the mRNA of TWIST1 [miRTarBase; PMID 24002805]
52. hsa-miR-137-3p targets the mRNA of TWIST1 [ncRDeathDB; PMID 25027394]
53. hsa-miR-138-5p targets the mRNA of TWIST1 [miRTarBase; PMID 32388607]
54. hsa-miR-148a targets the mRNA of TWIST1 [ncRDeathDB; PMID 25486906]
55. hsa-miR-148a* targets the mRNA of TWIST1 [ncRDeathDB; PMID 25486906]
56. hsa-miR-151;hsa-miR-151-3p targets the mRNA of TWIST1 [miRTarBase; PMID 27930738]
57. hsa-miR-181a-5p targets the mRNA of TWIST1 [miRTarBase; PMID 24148247]
58. hsa-miR-214 targets the mRNA of TWIST1 [miRTarBase; PMID 22540680]
59. hsa-miR-25-3p targets the mRNA of TWIST1 [miRTarBase; PMID 33070258]
60. hsa-miR-32-5p targets the mRNA of TWIST1 [miRTarBase; PMID 27042117]
61. hsa-miR-33a* targets the mRNA of TWIST1 [ncRDeathDB; PMID 24468065]
62. hsa-miR-361-5p targets the mRNA of TWIST1 [miRTarBase; PMID 28184914]
63. hsa-miR-370-3p targets the mRNA of TWIST1 [miRTarBase; PMID 36083239]
64. hsa-miR-539-5p targets the mRNA of TWIST1 [miRTarBase; PMID 23105110]
65. hsa-miR-580-3p targets the mRNA of TWIST1 [miRTarBase; PMID 22266852]
66. hsa-miR-942-5p targets the mRNA of TWIST1 [miRTarBase; PMID 34164767]
67. Small molecules without a cited paper, each acts on TWIST1: 3385 [CancerDrugsDB]
68. Phosphorylation at Ser18 by CSNK2A1 [PhosphoSite, SIGNOR; PMID 21559372]
69. Phosphorylation at Ser20 by CSNK2A1 [PhosphoSite, SIGNOR; PMID 21559372]
70. Phosphorylation at Ser42 by AKT1 [PhosphoSite, REACH, SIGNOR, Sparser; PMID 20400976, 25847239, 26759241, 28099910, 29314610, 33808323]; AKT2 [REACH, SIGNOR, Sparser; PMID 26759241, 28099910, 31752925, 33808323]
71. Dephosphorylation at Ser68 by CTDSP1 [SIGNOR; PMID 26975371]
72. Phosphorylation at Ser68 by MAPK3 [PhosphoSite, SIGNOR; PMID 21502402]; MAPK8 [PhosphoSite, SIGNOR; PMID 21502402]; MAPK1 [PhosphoSite, SIGNOR; PMID 21502402]; CTDSP1 [SIGNOR; PMID 26975371]; MAPK11 [SIGNOR; PMID 21502402]; MAPK14 [PhosphoSite, SIGNOR; PMID 21502402]
73. Phosphorylation at Thr121 by AKT1 [PhosphoSite, REACH, Sparser; PMID 26759241, 27623213, 28099910, 33808323]; IKBKB [REACH, SIGNOR, Sparser; PMID 23375009]
74. Phosphorylation at Ser123 by AKT1 [PhosphoSite, REACH, Sparser; PMID 26759241, 27623213, 33808323]; IKBKB [REACH, SIGNOR, Sparser; PMID 23375009]
75. Phosphorylation at Ser144 by PRKCA [PhosphoSite, REACH, SIGNOR, Sparser; PMID 33626096, 33808323, 30733340]
76. Binding partners, no direction known: BRD4 [HINT, IntAct, Lit-BM-17; PMID 24525235]; EP300 [HPRD, SPIKE; PMID 10025406]; HOXA5 [HPRD, Lit-BM-17, SPIKE; PMID 15545268]; KAT2B [HINT, HPRD, SPIKE; PMID 10025406, 18504427]; TCF3 [HINT, HPRD, IntAct, Lit-BM-17, SPIKE; PMID 10749989, 33961781, 11248247, 20714342, 22354994]; TCF4 [HINT, IntAct; PMID 19534813, 25402006, 33961781, 38262408]; TWIST1 [HINT, HPRD; PMID 24525235, 9343420]

Intercellular roles and location: intracellular